# SGCG mutation
KEGG variant 6445v1, Homo sapiens
Type: Loss of function
Gene: SGCG  sarcoglycan gamma

Variations
* mutations; OmimVar: 608896

Networks
* Cytoskeleton in muscle cells (nt06539)

Diseases
* Limb-girdle muscular dystrophy (H00593)

References
* Noguchi S et al. Mutations in the dystrophin-associated protein gamma-sarcoglycan in chromosome 13 muscular dystrophy. Science 270:819-22 (1995) PMID:7481775
